MNXR171879: reaction in the MetaNetX namespace

Reaction: 2 7-demethylsiderin + O2 + NADPH = NADP(+) + desertorin A + 2 H2O
Mass and charge balanced.
Compounds:
- 7-demethylsiderin (MNXM503762; chebi:145991), C11H10O4, charge 0, SMILES COC1=CC(=O)OC2=C1C(C)=CC(O)=C2
- O2 (MNXM735438; chebi:15379), O2, charge 0, SMILES O=O
- NADPH (MNXM738702; chebi:57783), C21H26N7O17P3, charge -4, SMILES NC(=O)C1=CN([C@@H]2O[C@H](COP(=O)([O-])OP(=O)([O-])OC[C@H]3O[C@@H](N4C=NC5=C4N=CN=C5N)[C@H](OP(=O)([O-])[O-])[C@@H]3O)[C@@H](O)[C@H]2O)C=CC1
- NADP(+) (MNXM5; chebi:58349), C21H25N7O17P3, charge -3, SMILES NC(=O)C1=CC=C[N+]([C@@H]2O[C@H](COP(=O)([O-])OP(=O)([O-])OC[C@H]3O[C@@H](N4C=NC5=C4N=CN=C5N)[C@H](OP(=O)([O-])[O-])[C@@H]3O)[C@@H](O)[C@H]2O)=C1
- desertorin A (MNXM748189; chebi:145993), C22H17O8, charge -1, SMILES COC1=CC(=O)OC2=CC([O-])=C(C3=C(O)C=C(C)C4=C3OC(=O)C=C4OC)C(C)=C12
- H2O (WATER; mnx:WATER), H2O, charge 0, SMILES [H]O[H]

The same reaction in each source database:
- Rhea 62804: 2 7-demethylsiderin + NADPH + O2 = desertorin A + NADP(+) + 2 H2O
